Organism: Human cytomegalovirus (strain AD169) (HHV-5) (Human herpesvirus 5)

Sub-pathway: dUMP from dCTP (dUTP route)
Step 2 of 2: Deoxyuridine 5'-triphosphate nucleotidohydrolase, gene DUT (UL72), UniProt P16824, EC 3.6.1.23
  dUTP + H2O = dUMP + diphosphate + H(+) [RHEA:10248]
  Cofactors: Mg(2+)
  Location: Virion
  Function: Involved in nucleotide metabolism: produces dUMP, the immediate precursor of thymidine nucleotides and decreases the intracellular concentration of dUTP to avoid uracil incorporation into viral DNA.

Pathway: dUMP biosynthesis (pyrimidine metabolism) in Human cytomegalovirus (strain AD169) (HHV-5) (Human herpesvirus 5).
